MNXR150916: dihydromonacolin L hydroxylase

Reaction: monacolin L carboxylate + an oxidized flavin + 2 H2O = dihydromonacolin L carboxylate + a reduced flavin + O2
Not balanced or not checked.
EC numbers: 1.14.14.124 (dihydromonacolin L hydroxylase)

The same reaction in each source database:
- MetaCyc RXN-15673: dihydromonacolin L acid + dioxygen + a reduced [NADPH-hemoprotein reductase] => monacolin L acid + an oxidized [NADPH-hemoprotein reductase] + 2 H2O
